Crosstalk between signaling, metabolism and gene expression in adipocytes
Integrating adipocyte insulin signaling and metabolism in the multi-omics era. C Martinez Calejman, et al. Trends Biochem Sci. ;47(6):531-546. PMC9109456, F2

A, AKT-mediated phosphorylation of TSC2 and PRAS40 activates mTORC1 in the, AKT-mediated phosphorylation of TSC2 and PRAS40 activates mTORC1 in the presence of amino acids. mTORC1 signals to activate the transcription factor SREBP1. B, AKT-mediated phosphorylation of ACLY leads to increased cytosolic acetyl-CoA for de novo lipogenesis (DNL). Cytosolic acetyl-CoA is used for acetyl-Lysine synthesis as a substrate for histone acetylation. C, AKT-mediated phosphorylation of TBC1D4 is required for GLUT4 translocation, increasing glucose uptake. Increased glycolytic and TBC1D4 is required for GLUT4 translocation, increasing glucose uptake. Increased glycolytic and pentose phosphate pathway (PPP) intermediates bind and activate the transcription factor ChREBP.

Automatic matches of the figure's words to Homo sapiens gene names (unchecked): IARS1, IRS1, IRS2, IRS4, PIK3CA, PIK3CB, PIK3CD, PIK3CG, PIK3R3, PIK3R4, PIK3R5, PIK3R6, PIK3R1, PIK3R2, MTOR, RPTOR, AKT1S1, AKT1, AKT2, AKT3, DNASE2, SLC2A4, H1-0, H1-1, H1-2, H1-3, H1-4, H1-5, H1-6, H1-7, H1-8, H1-10, H2AB1, H2AJ, H2AZ2, H2AX, MACROH2A1, MACROH2A2, H2AZ1, H2AC1, H2AC6, H2AC7, H2AC12, H2AC14, H2AC21, H2AC20, H2AC25, H2BC1, H2BC3, H2BC5, H2BC9, H2BC11, H2BC12, H2BC13, H2BC14, H2BC15, H2BC17, H2BC18, H2BC19P, H2BC20P, H2BC21, H2BC26, H2BC12L, H2BW2, H2BW1, H3-4, H3-5, H4C7
